Pathway figure: Immune evasion mechanisms seen in acute leukemia.Multiple immune pathways and functions are targeted by acute leukemia
Paper: Novel immunotherapeutic approaches for the treatment of acute leukemia (myeloid and lymphoblastic). Kazusa Ishii, et al. Ther Adv Hematol. 2016 Feb;7(1):17-39. PMC4713888, Figure 1
Text mining of the figure suggests these Homo sapiens genes: STAT3, CD4, LAG3, MICA

Caption: Immune evasion mechanisms seen in acute leukemia.Multiple immune pathways and functions are targeted by acute leukemia. Leukemic blasts directly and indirectly inhibit the host’s immune response by inducing phenotypic changes in T cells and NK cells by: modifying milieu toward hostile environment for immune system to function; inducing suppressor cells; and promoting immune checkpoint and coinhibitory pathways. The magnitude to which each pathway contributes to leukemia’s immune escape ability remains to be elucidated. Studies are mostly done in AML and immune evasion mechanisms applicable to ALL are less well understood.ALL, acute lymphoblastic leukemia; AML, acute myeloblastic leukemia; CD4/8, costim, costimulatory; GITR, glucocorticoid-induced tumor necrosis factor-related protein; IDO, indolamine 2,3-dioxygenase; KIR, killer immunoglobulin-like receptor; LAG3, lymphocyte-activation gene 3; MDSC, myeloid-derived suppressor cells; MHC, major histocompatibility complex; MIC, major immunogene complex; NK, natural killer; NKG2D, natural killer group 2, member D; NOS, nitric oxide synthase; PD1, programmed death 1; PD-L1, programmed death–ligand 1; STAT3, signal transducer and activator of transcription 3; TIM3, T-cell immunoglobulin domain and mucin domain 3; Treg, regulatory T cell.
